MNXR150465: acyl-homoserine-lactone synthase

Reaction: S-methyl-5'-thioadenosine + an N-acyl-L-homoserine lactone + a soluble [acyl-carrier protein] = S-adenosyl-L-methionine + an acyl-[acyl-carrier protein]
Not balanced or not checked.
Compounds:
- S-methyl-5'-thioadenosine (MNXM1101977; chebi:17509), C11H15N5O3S, charge 0, SMILES CSC[C@H]1O[C@@H](N2C=NC3=C2N=CN=C3N)[C@H](O)[C@@H]1O
- an N-acyl-L-homoserine lactone (MNXM4056; chebi:55474), C5H6NO3*, charge 0, SMILES [*]C(=O)N[C@H]1CCOC1=O
- a soluble [acyl-carrier protein] (MNXM740695; metacycM:ACP), C14H25N3O8PS*2, charge -1, SMILES [*]N[C@@H](COP(=O)([O-])OCC(C)(C)[C@@H](O)C(=O)NCCC(=O)NCCS)C([*])=O
- S-adenosyl-L-methionine (MNXM1363767; chebi:59789), C15H23N6O5S, charge 1, SMILES C[S+](CC[C@H]([NH3+])C(=O)[O-])C[C@H]1O[C@@H](N2C=NC3=C2N=CN=C3N)[C@H](O)[C@@H]1O
- an acyl-[acyl-carrier protein] (MNXM729093; metacycM:ACYL-ACP), C15H24N3O9PS*3, charge -1, SMILES [*]N[C@@H](COP(=O)([O-])OCC(C)(C)[C@@H](O)C(=O)NCCC(=O)NCCSC([*])=O)C([*])=O
EC numbers: 2.3.1.184 (acyl-homoserine-lactone synthase)

The same reaction in each source database:
- MetaCyc 2.3.1.184-RXN: S-adenosyl-L-methionine + an acyl-[acyl-carrier protein] => a soluble [acyl-carrier protein] + S-methyl-5'-thioadenosine + an N-acyl-L-homoserine lactone + H+
